# Acss3 (Acyl-CoA synthetase short-chain family member 3, mitochondrial, A0A0G2K047), Rattus norvegicus

Lipid metabolism enzyme curated in SwissLipids (SLP:000001690). Curated reactions: 1.

1. CoA + ATP + propionate => propionyl-CoA + AMP + diphosphate (RHEA:20374)